RHEA:17649: acetyl-S-ACP:malonate ACP transferase

Enzyme classification: EC 2.3.1.187, acetyl-S-ACP:malonate ACP transferase
Equation: acetyl-[ACP] + malonate = malonyl-[ACP] + acetate
Left side:
- acetyl-[ACP]: GENERIC:9621; reactive part O-(S-acetylpantetheine-4'-phosphoryl)-L-serine residue (CHEBI:78446)
- malonate [malonate(2−)]: CHEBI:15792; formula C3H2O4, charge -2; SMILES O=C([O-])CC(=O)[O-]
Right side:
- malonyl-[ACP]: GENERIC:9623; reactive part O-(S-malonylpantetheine-4'-phosphoryl)-L-serine residue (CHEBI:78449)
- acetate: CHEBI:30089; formula C2H3O2, charge -1; SMILES CC(=O)[O-]
Reaction SMILES (left to right): *N[C@@H](COP(=O)([O-])OCC(C)(C)[C@@H](O)C(=O)NCCC(=O)NCCSC(C)=O)C(*)=O.O=C([O-])CC(=O)[O-]>>*N[C@@H](COP(=O)([O-])OCC(C)(C)[C@@H](O)C(=O)NCCC(=O)NCCSC(=O)CC(=O)[O-])C(*)=O.CC(=O)[O-]
Status: approved, chemically balanced.
Cross-references: MetaCyc RXN-9729; KEGG R08944

Enzymes curated in Swiss-Prot (1 proteins, 1 organisms):
- Malonomonas rubra: madA, Acetyl-S-ACP:malonate ACP transferase (O06924; experimental; PMID:18251085)

Literature: PMID:10561613, PMID:11902724, PMID:18251085, PMID:12619701, PMID:9208947
